Tricarboxylic acid cycle in Solanum lycopersicum (Tomato) (Lycopersicon esculentum)

Class: Carbohydrate metabolism

Sub-pathway: succinate from succinyl-CoA (ligase route)
Step 1 of 1: Succinate--CoA ligase [ADP-forming] subunit alpha-2, mitochondrial, UniProt Q6DQL1, EC 6.2.1.5
  succinate + ATP + CoA = succinyl-CoA + ADP + phosphate [RHEA:17661] PMID:16270230
  Location: Mitochondrion
  Evidence for the pathway: by sequence model
Step 1 of 1: Succinate--CoA ligase [ADP-forming] subunit beta, mitochondrial, UniProt Q84LB6, EC 6.2.1.5
  succinate + ATP + CoA = succinyl-CoA + ADP + phosphate [RHEA:17661] PMID:16270230
  Cofactors: Mg(2+)
  Location: Mitochondrion
  Evidence for the pathway: by sequence model
Step 1 of 1: Succinate--CoA ligase [ADP-forming] subunit alpha-1, mitochondrial, gene SCOA, UniProt Q8GTQ9, EC 6.2.1.5
  succinate + ATP + CoA = succinyl-CoA + ADP + phosphate [RHEA:17661] PMID:16270230
  Location: Mitochondrion
  Evidence for the pathway: by sequence model
